Pathways for acetate consumption and energy conservation across the Class Methanosarcinia
Genus-specific remodeling of carbon and energy metabolism facilitates acetoclastic methanogenesis in Methanosarcina spp. and Methanothrix spp. Blake E. Downing, et al. bioRxiv. 2025 Oct 01;208(2). PMC12621877, F1

(A) Pathways of carbon (solid arrows) and electron (dashed arrow) flow during acetoclastic methanogenesis. Acetate is first activated in an ATP-dependent manner to acetyl-CoA, which is dismutated into its methyl and carbonyl groups. The methyl group enters the methanogenesis pathway via the C1-carrier tetrahydromethanopterin (H4MPT) [or a derivative in select methanogens, tetrahydrosarcinopterin (H4SPT)] and is subsequently transferred to another C1 carrier, coenzyme M (CoM). The carbonyl group is oxidized to carbon dioxide and reducing equivalents from the oxidation (e−) pass through the electron transport chain. The electron transport chain provides the electrons necessary for the reduction of the methyl group to methane, while simultaneously generating the ATP necessary for substrate activation (solid teal arrow). For simplicity, the carbon and electron flow steps do not show cofactors and/or electron carriers as substrates/products. Empty boxes labeled “Acetate Activation” and ‘Electron Transport Chain Complexes” note where proteins catalyzing these functions differ between methanogens. (B) Schematics of acetate activation in different acetoclastic methanogens. In Methanosarcina spp., acetate is activated in an ATP-dependent manner to acetyl-phosphate (acetyl-P) by acetate kinase (Ack), which is then converted to acetyl-CoA through the activity of a second enzyme, phosphotransacetylase (Pta). The single ATP spent during activation is regenerated to ATP likely through the activity of ATP synthase or other ADP-dependent enzymes. In Methnothrix spp., acetate is activated directly to acetyl-CoA in a single, ATP-dependent step catalyzed by acetyl-CoA synthetase (Acs) coupled to the production of AMP and pyrophosphate. AMP is then regenerated to ADP through the hydrolysis of a second equivalent of ATP. The pyrophosphate is hydrolyzed by a soluble pyrophosphatase (PPase) and can be used to regenerate the two equivalents of ADP to two ATP. (C) Schematics of the electron transport chain complexes involved in energy conservation during acetoclastic methanogens. In Methanosarcina spp., reduced ferredoxin generated by acetoclastic methanogenesis (Fdred) is re-oxidized via either the proton-translocating Ech (energy converting hydrogenase) complex coupled to hydrogen gas (H2) production, or the sodium-translocating Rnf (Rhodobacter nitrogen fixation) complex coupled to methanophenazine (MP) reduction (MPH2). In Methanothrix, re-oxidation of Fdred coupled to MP reduction is thought to be catalyzed by a proton-translocating F420:phenazine oxidoreductase homolog that lacks the coenzyme-F420 active site-containing subunit (Fpo’). (D) Presence/absence of acetate activation and electron transport modules in four representative methanogen species across the Methanosarcinia. Categories “Acetate Activation” and “Electron Transport Complexes” refer to the genes shown in parts A and B, respectively. For each species, the presence or absence of the protein(s) is indicated by a color-filled or empty box, respectively: Ack + Pta (acetate kinase + phosphotransacetylase), green; Acs (acetyl-CoA synthetase [AMP-forming]), yellow; Fpo’ (F420:phenazine oxidoreductase lacking FpoF subunit), light blue; FpoF (coenzyme F420 active site-containing subunit of F420:phenazine oxidoreductase), dark blue; Rnf (Rhodobacter nitrogen fixation complex), red; Ech (energy converting hydrogenase), purple
